# hsa-miR-5699-3p

Organism: Homo sapiens
Source: miRTarBase
Content: experimentally tested microRNA to target interactions; genes are those of the organism named

Weak evidence from HITS-CLIP, PMID 19536157 (18):
C1D, CHMP3, CYB5R4, ELOVL7, EPHB4, FBXO31, FMNL3, KIAA1143, MRPS15, OSTM1, PALM, RNF103-CHMP3, SIGLEC10, SIGLEC8, SUSD1, SZT2, TRIP11, WIPF2

Weak evidence from HITS-CLIP, PMID 21572407 (17):
- AHSA2P (activator of HSP90 ATPase homolog 2, pseudogene)
- ANP32E (acidic nuclear phosphoprotein 32 family member E)
- AXL (AXL receptor tyrosine kinase)
- CDC6 (cell division cycle 6)
- CFAP97D1 (CFAP97 domain containing 1)
- CRIPT (CXXC repeat containing interactor of PDZ3 domain)
- H6PD (hexose-6-phosphate dehydrogenase/glucose 1-dehydrogenase)
- LIX1L (limb and CNS expressed 1 like)
- MRPS14 (mitochondrial ribosomal protein S14)
- NUDT4 (nudix hydrolase 4)
- PDK3 (pyruvate dehydrogenase kinase 3)
- PPFIBP1 (PPFIB scaffold protein 1)
- SIRAL2 (SIR2 antiphage like 2)
- TIMM50 (translocase of inner mitochondrial membrane 50)
- TMEM170A (transmembrane protein 170A)
- TRA2B (transformer 2 beta homolog)
- XPNPEP3 (X-prolyl aminopeptidase 3)

Weak evidence from HITS-CLIP, PMID 22927820 (1):
NT5C2

Weak evidence from HITS-CLIP, PMID 23313552 (31):
AHCY, XIAP, SOX12, DCAF16, EXOSC2, SAR1B, CBS, PHAX, TIAL1, WDR77, ACAD8, ZNF394, TMEM127, NHLRC2, CARD8, ZNF574, USP6NL, SLC5A5, C1GALT1, CLN8, HHIP, CENPL, APOC3, PVR, B4GALT7,
ICOSLG, GGA2, ZNF708, TASOR, FRRS1, UBXN7

Weak evidence from HITS-CLIP, PMID 23824327 (43):
ACSBG1 ATCAY ATP1B4 BORCS5 C2CD2L CASTOR2 CCNG1 CD3D CHAF1B CHMP1B CORO2A CTU1 DLEU1 DPY19L3 FAM110A FGF10 GK5 GNL3L GRIK3 HOXA9 IMPA2 JAKMIP3 KLHDC8A PAG1 PAOX
PCDHA6 PITPNM3 PLSCR1 PTPN3 RESF1 RHCG RNF217 SCN2B SLC11A2 SLC15A2 SLC24A4 SWSAP1 TENT5A UFM1 ZNF445 ZNF652 ZNF724 ZWINT

Weak evidence from HITS-CLIP, PMID 24906430 (1):
- ZNF703 (zinc finger protein 703)

Weak evidence from HITS-CLIP, PMID 27418678 (1):
ZNF878

Weak evidence from PAR-CLIP, HITS-CLIP, PMID 21572407 (1):
IRGQ

Weak evidence from PAR-CLIP, PMID 20371350 (3):
CCNT1, PRKAG1, RPS26

Weak evidence from PAR-CLIP, PMID 21572407 (14):
- ARHGAP18 (Rho GTPase activating protein 18)
- AURKA (aurora kinase A)
- FEM1A (fem-1 homolog A)
- FUT1 (fucosyltransferase 1 (H blood group))
- HOXB3 (homeobox B3)
- HSBP1 (heat shock factor binding protein 1)
- IKZF3 (IKAROS family zinc finger 3)
- LIMD1 (LIM domain containing 1)
- MYO1H (myosin IH)
- ORC1 (origin recognition complex subunit 1)
- RPS15A (ribosomal protein S15a)
- SLC25A43 (solute carrier family 25 member 43)
- WDR13 (WD repeat domain 13)
- ZNF280B (zinc finger protein 280B)

Weak evidence from PAR-CLIP, PMID 22012620 (3):
ALX1, HPR, UGDH

Weak evidence from PAR-CLIP, PMID 22291592 (1):
- HEMK2 (HemK methyltransferase 2, ETF1 glutamine and histone H4 lysine)

Weak evidence from PAR-CLIP, PMID 23446348 (11):
- EBNA1BP2 (EBNA1 binding protein 2)
- FHL2 (four and a half LIM domains 2)
- MAPKAPK5 (MAPK activated protein kinase 5)
- PLA2G2C (phospholipase A2 group IIC)
- S1PR2 (sphingosine-1-phosphate receptor 2)
- TFPI (tissue factor pathway inhibitor)
- TIMELESS (timeless circadian regulator)
- TMT1A (thiol methyltransferase 1A)
- URGCP (upregulator of cell proliferation)
- USP9X (ubiquitin specific peptidase 9 X-linked)
- ZNF460 (zinc finger protein 460)

Weak evidence from PAR-CLIP, PMID 23592263 (4):
BLCAP, LAMTOR3, PPP6R1, RSRC2

Weak evidence from PAR-CLIP, PMID 24398324 (1):
ABCF2

Weak evidence from PAR-CLIP, PMID 26701625 (8):
- MAP4 (microtubule associated protein 4)
- ZNF704 (zinc finger protein 704)
- POLL (DNA polymerase lambda)
- SOCS7 (suppressor of cytokine signaling 7)
- WBP11 (WW domain binding protein 11)
- ACBD7 (acyl-CoA binding domain containing 7)
- MBD3 (methyl-CpG binding domain protein 3)
- TM9SF4 (transmembrane 9 superfamily member 4)

Weak evidence from PAR-CLIP, PMID 27292025 (16):
ACOX1, ATIC, CDCP1, CENPA, GPBP1, LPIN3, MEIS1, NCBP3, PCF11, PSD4, RILPL1, SLC48A1, SRP19, TPM3, TRUB2, ZNF329
